eleostearic acid
Rattus norvegicus, Comparative Toxicogenomics Database, MeSH C004934

Eleostearic acid results in decreased activity of protein:
- Cat, Gsr (PMID 23422533)

Interactions in context:
- eleostearic acid inhibits the reaction [methylmercuric chloride results in decreased activity of CAT protein] (PMID 22269903)
- eleostearic acid inhibits the reaction [sodium arsenite results in decreased activity of CAT protein] (PMID 20851731, 21382362)
- eleostearic acid inhibits the reaction [methylmercuric chloride results in increased activity of GPT protein] (PMID 22269903)

Effects on cell and tissue processes:
- eleostearic acid inhibits the reaction [sodium arsenite affects cholesterol homeostasis], in Kidney (PMID 23422533)
- eleostearic acid inhibits the reaction [[sodium arsenite affects cholesterol homeostasis] which results in increased abundance of Cholesterol], in Kidney (PMID 23422533)
- eleostearic acid inhibits the reaction [sodium arsenite affects creatinine metabolic process], in Plasma (PMID 23422533)
- eleostearic acid inhibits the reaction [[sodium arsenite affects creatinine metabolic process] which results in increased abundance of Creatinine], in Plasma (PMID 23422533)
- eleostearic acid inhibits the reaction [sodium arsenite affects fatty acid homeostasis], in Kidney (PMID 23422533)
- eleostearic acid inhibits the reaction [[sodium arsenite affects fatty acid homeostasis] which results in decreased abundance of Docosahexaenoic Acids], in Kidney (PMID 23422533)
- eleostearic acid inhibits the reaction [[sodium arsenite affects fatty acid homeostasis] which results in decreased abundance of Eicosapentaenoic Acid], in Kidney (PMID 23422533)
- eleostearic acid inhibits the reaction [[sodium arsenite affects fatty acid homeostasis] which results in decreased abundance of gamma-Linolenic Acid], in Kidney (PMID 23422533)
- eleostearic acid inhibits the reaction [[sodium arsenite affects fatty acid homeostasis] which results in decreased abundance of Linoleic Acid], in Kidney (PMID 23422533)
- eleostearic acid inhibits the reaction [[sodium arsenite affects fatty acid homeostasis] which results in increased abundance of Arachidonic Acid], in Kidney (PMID 23422533)
- eleostearic acid inhibits the reaction [methylmercuric chloride results in decreased glutathione biosynthetic process], in Liver (PMID 22269903)
- eleostearic acid inhibits the reaction [methylmercuric chloride results in decreased glutathione biosynthetic process], in Kidney (PMID 22269903)
- eleostearic acid inhibits the reaction [sodium arsenite affects glutathione metabolic process], in Liver (PMID 20851731)
- eleostearic acid inhibits the reaction [sodium arsenite affects glutathione metabolic process], in Plasma (PMID 20851731)
- eleostearic acid inhibits the reaction [sodium arsenite affects glutathione metabolic process], in Erythrocytes (PMID 20851731)
- eleostearic acid inhibits the reaction [sodium arsenite affects glutathione metabolic process], in Kidney (PMID 23422533)
- eleostearic acid inhibits the reaction [[sodium arsenite affects glutathione metabolic process] which results in decreased abundance of Glutathione], in Kidney (PMID 23422533)
- eleostearic acid inhibits the reaction [methylmercuric chloride results in decreased glutathione peroxidase activity], in Kidney (PMID 22269903)
- eleostearic acid inhibits the reaction [methylmercuric chloride results in decreased glutathione peroxidase activity], in Liver (PMID 22269903)
- eleostearic acid inhibits the reaction [methylmercuric chloride results in increased lipid catabolic process], in Liver (PMID 22269903)
- eleostearic acid inhibits the reaction [methylmercuric chloride results in increased lipid catabolic process], in Kidney (PMID 22269903)
- eleostearic acid inhibits the reaction [sodium arsenite results in increased lipid oxidation], in Kidney (PMID 23422533)
- eleostearic acid inhibits the reaction [[sodium arsenite results in increased lipid oxidation] which results in increased abundance of Malondialdehyde], in Kidney (PMID 23422533)
- eleostearic acid inhibits the reaction [sodium arsenite results in increased membrane lipid catabolic process], in Plasma (PMID 20851731)
- eleostearic acid inhibits the reaction [sodium arsenite results in increased membrane lipid catabolic process], in Liver (PMID 20851731)
- eleostearic acid inhibits the reaction [sodium arsenite results in increased membrane lipid catabolic process], in Erythrocytes (PMID 20851731)
- eleostearic acid inhibits the reaction [sodium arsenite affects negative regulation of catalase activity], in Plasma (PMID 20851731)
- eleostearic acid inhibits the reaction [sodium arsenite affects negative regulation of catalase activity], in Liver (PMID 20851731)
- eleostearic acid inhibits the reaction [sodium arsenite affects negative regulation of catalase activity], in Erythrocytes (PMID 20851731)
- eleostearic acid inhibits the reaction [sodium arsenite affects negative regulation of glutathione peroxidase activity], in Liver (PMID 20851731)
- eleostearic acid inhibits the reaction [sodium arsenite affects negative regulation of glutathione peroxidase activity], in Plasma (PMID 20851731)
- eleostearic acid inhibits the reaction [sodium arsenite affects negative regulation of glutathione peroxidase activity], in Erythrocytes (PMID 20851731)
- eleostearic acid inhibits the reaction [sodium arsenite affects negative regulation of superoxide dismutase activity], in Plasma (PMID 20851731)
- eleostearic acid inhibits the reaction [sodium arsenite affects negative regulation of superoxide dismutase activity], in Liver (PMID 20851731)
- eleostearic acid inhibits the reaction [sodium arsenite affects negative regulation of superoxide dismutase activity], in Erythrocytes (PMID 20851731)
- eleostearic acid inhibits the reaction [sodium arsenite affects phospholipid homeostasis], in Kidney (PMID 23422533)
- eleostearic acid inhibits the reaction [[sodium arsenite affects phospholipid homeostasis] which results in decreased abundance of Phospholipids], in Kidney (PMID 23422533)
- eleostearic acid inhibits the reaction [sodium arsenite affects positive regulation of DNA catabolic process], in Leukocytes (PMID 20851731)
- eleostearic acid inhibits the reaction [sodium arsenite results in decreased positive regulation of glutathione peroxidase activity], in Kidney (PMID 23422533)
- eleostearic acid inhibits the reaction [sodium arsenite affects positive regulation of nitric-oxide synthase activity], in Plasma (PMID 20851731)
- eleostearic acid inhibits the reaction [sodium arsenite affects positive regulation of nitric-oxide synthase activity], in Liver (PMID 20851731)
- eleostearic acid inhibits the reaction [sodium arsenite results in increased positive regulation of nitric-oxide synthase activity], in Kidney (PMID 23422533)
- eleostearic acid inhibits the reaction [sodium arsenite results in decreased positive regulation of superoxide dismutase activity], in Kidney (PMID 23422533)
- eleostearic acid inhibits the reaction [sodium arsenite results in increased protein oxidation], in Kidney (PMID 23422533)
- eleostearic acid inhibits the reaction [sodium arsenite affects response to oxidative stress], in Leukocytes (PMID 20851731)
- eleostearic acid inhibits the reaction [methylmercuric chloride results in decreased superoxide dismutase activity], in Liver (PMID 22269903)
- eleostearic acid inhibits the reaction [methylmercuric chloride results in decreased superoxide dismutase activity], in Kidney (PMID 22269903)
